AhR genomic pathway
The Role of Aryl Hydrocarbon Receptor (AhR) in Brain Tumors. Maria L. Perepechaeva, et al. Int J Mol Sci. 2020 Apr;21(8):2863. PMC7215596, F2

The AhR genomic pathway. AhR resides in cytosol in a complex of chaperones and other proteins. Upon ligand (xenobiotics or endobiotics) binding, AhR changes conformation. This allows the translocation of the ligand–receptor complex into the nucleus and the dissociation of the receptor complex. In the nucleus, the complex dimerizes with its partner ARNT (or other partners from other signaling pathways) and this complex binds to DNA in certain elements and recruits transcription cofactors. Target genes are transcribed, leading to cell-specific transcriptome changes.

Text mining of the figure suggests these Homo sapiens genes: AHR, ARNT
